MNXR189369: D-Gluconate:acceptor 2-oxidoreductase

Reaction: AH2 + 2-dehydro-D-gluconate = D-gluconate + A
Not balanced or not checked.
EC numbers: 1.1.99.3 (gluconate 2-dehydrogenase (acceptor))

The same reaction in each source database:
- ModelSEED rxn06034 (D-Gluconate:acceptor 2-oxidoreductase; D-Gluconate:(acceptor) 2-oxidoreductase; R01742): GLCN + A = 2-Dehydro-D-gluconate + AH2
- ModelSEED rxn14158 (D-Gluconate:acceptor 2-oxidoreductase): GLCN + A = 2-Keto-D-gluconic acid + AH2
